Reaction: H2O + Acetic ester <-> Ethanol + Acetate (SABIO-RK)
KEGG Reaction: R12515
MetaNetX Reaction: MNXR121010
Rhea Reaction: 58149
MetaCyc Reaction: RXN-17577

Lactobacillus casei: carboxylesterase (EC 3.1.1.1).
  - H2O + Acetic ester => Ethanol + Acetate; recombinant; pH 5.5, 25 °C; Vmax 4.667e-05 mol s^-1 g^-1, Km(Acetic ester) 0.039 M, concentration(Acetic ester) 0.001 to 0.3 M, Vmax/Km(Acetic ester) 0.0012 l g^-1 s^-1, concentration(unknown compound) 0.00017 to 0.0022 mg/ml
Lactobacillus helveticus: arylesterase (EC 3.1.1.2), estA (Q9LAH7). Source: Nucleotide sequencing, purification, and biochemical properties of an arylesterase from Lactobacillus casei LILA (PMID 12939078).
  - H2O + Acetic ester => Acetate + Ethanol; recombinant; pH 7.5, 30 °C; Vmax 0.0002333 mol s^-1 g^-1, concentration(Acetic ester) 0.001 to 0.3 M, concentration(unknown compound) 6.4e-05 to 0.003 mg/ml, Km(Acetic ester) 0.2 M, Vmax/Km(Acetic ester) 0.001167 l g^-1 s^-1